EGFR-AS1 (Homo sapiens): relations recorded in Comparative Toxicogenomics Database

EGFR-AS1 is affected by Lactic Acid [PMID 30851411]; bis(2-ethylhexyl) phthalate [PMID 31163220]; leflunomide [PMID 28988120]; rotenone [PMID 29955902]; sodium arsenite [PMID 34032870].